Organism: Homo sapiens
Source: CollecTRI2
Regulator class: candidate transcription cofactor
Content: signed links from curated resources and from text mining of abstracts (ExTRI2); counts in brackets are statements of an increase or a decrease

Activated targets (32):
- CA9 (carbonic anhydrase 9): ExTRI2 (4 up, 0 down); PMID 30242913
- CCL2 (C-C motif chemokine ligand 2): ExTRI2; PMID 36815967
- CCL4 (C-C motif chemokine ligand 4): ExTRI2; PMID 36815967
- CCR1 (C-C motif chemokine receptor 1): ExTRI2; PMID 36815967
- CD163 (CD163 molecule): ExTRI2; PMID 35764017
- COL1A1 (collagen type I alpha 1 chain): ExTRI2; PMID 37703660
- CXCL8 (C-X-C motif chemokine ligand 8): ExTRI2 (5 up, 0 down); PMID 35045833, 18710930, 27011164, 36815967
- CXCR2 (C-X-C motif chemokine receptor 2): ExTRI2 (4 up, 0 down); PMID 27556695, 36069973
- DNMT3A (DNA methyltransferase 3 alpha): ExTRI2 (3 up, 0 down); PMID 24957603
- FN1 (fibronectin 1): ExTRI2; PMID 35772376, 26923761
- FOS (Fos proto-oncogene, AP-1 transcription factor subunit): ExTRI2 (2 up, 0 down); PMID 21655091
- GSK3B (glycogen synthase kinase 3 beta): ExTRI2; PMID 30666159
- ICAM1 (intercellular adhesion molecule 1): ExTRI2; PMID 36815967
- IGFBP1 (insulin like growth factor binding protein 1): ExTRI2; PMID 29565015
- IL12B (interleukin 12B): ExTRI2; PMID 35978928
- IL1B (interleukin 1 beta): ExTRI2 (2 up, 0 down); PMID 33994918, 36815967
- IL6 (interleukin 6): ExTRI2 (3 up, 0 down); PMID 35978928, 27011164, 26293116
- IL6ST (interleukin 6 cytokine family signal transducer): ExTRI2; PMID 24874575
- KRT14 (keratin 14): ExTRI2 (3 up, 0 down); PMID 27556695
- MIR221 (microRNA 221): ExTRI2; PMID 33573274
- MRC1 (mannose receptor C-type 1): ExTRI2; PMID 35764017
- MST1 (macrophage stimulating 1): ExTRI2; PMID 33994918
- ODC1 (ornithine decarboxylase 1): ExTRI2 (2 up, 0 down); PMID 33432662
- PADI1 (peptidyl arginine deiminase 1): ExTRI2; PMID 37703660
- PADI2 (peptidyl arginine deiminase 2): ExTRI2 (2 up, 1 down); PMID 37703660, 27150598, 26095379
- PADI3 (peptidyl arginine deiminase 3): ExTRI2; PMID 18923650, 25742366, 38055760
- SPAG9 (sperm associated antigen 9): ExTRI2; PMID 32655553
- TNF (tumor necrosis factor): ExTRI2 (5 up, 0 down); PMID 27556695, 36815967, 31820586
- TP53 (tumor protein p53): ExTRI2 (2 up, 2 down); PMID 35081374, 28472221, 28367100, 16502257, 30666159
- VWF (von Willebrand factor): ExTRI2; PMID 31248335
- YAP1 (Yes1 associated transcriptional regulator): ExTRI2; PMID 33994918
- YWHAG (tyrosine 3-monooxygenase/tryptophan 5-monooxygenase activation protein gamma): ExTRI2; PMID 32145585

Repressed targets (33):
- ABCB1 (ATP binding cassette subfamily B member 1): ExTRI2 (0 up, 3 down); PMID 30666159, 36172687
- ABCC1 (ATP binding cassette subfamily C member 1 (ABCC1 blood group)): ExTRI2; PMID 36172687
- ADAM17 (ADAM metallopeptidase domain 17): ExTRI2 (1 up, 1 down); PMID 24198657
- ADAMTS13 (ADAM metallopeptidase with thrombospondin type 1 motif 13): ExTRI2; PMID 37778390
- BAK1 (BCL2 antagonist/killer 1): ExTRI2; PMID 26563365
- BAX (BCL2 associated X, apoptosis regulator): ExTRI2; PMID 17216583
- BBC3 (BCL2 binding component 3): ExTRI2; PMID 20190809
- BCL2L1 (BCL2 like 1): ExTRI2; PMID 17216583
- CD86 (CD86 molecule): ExTRI2; PMID 35764017
- CDK1 (cyclin dependent kinase 1): ExTRI2; PMID 16502257
- CDK2 (cyclin dependent kinase 2): ExTRI2; PMID 16502257
- CDKN1A (cyclin dependent kinase inhibitor 1A): ExTRI2 (1 up, 9 down); PMID 20190809, 18505818, 28367100, 33593046, 24957603, 16502257
- CIDEA (cell death inducing DFFA like effector a): ExTRI2; PMID 26563365
- CTCF (CCCTC-binding factor): ExTRI2; PMID 24874575
- CXCL12 (C-X-C motif chemokine ligand 12): ExTRI2; PMID 19109200
- ELK1 (ETS transcription factor ELK1): ExTRI2; PMID 27176594
- FLT1 (fms related receptor tyrosine kinase 1): ExTRI2; PMID 28007693
- FUS (FUS DNA/RNA binding protein): ExTRI2; PMID 29425503
- GADD45A (growth arrest and DNA damage inducible alpha): ExTRI2; PMID 20190809
- IRF5 (interferon regulatory factor 5): ExTRI2; PMID 35764017
- ITGB3 (integrin subunit beta 3): ExTRI2; PMID 26563365
- MIR126 (microRNA 126): ExTRI2; PMID 30597867
- MYC (MYC proto-oncogene, bHLH transcription factor): ExTRI2 (0 up, 3 down); PMID 33568357
- NANOG (Nanog homeobox): ExTRI2 (0 up, 2 down); PMID 32265227
- OSGIN1 (oxidative stress induced growth inhibitor 1): ExTRI2; PMID 18499678
- PIM1 (Pim-1 proto-oncogene, serine/threonine kinase): ExTRI2 (0 up, 2 down); PMID 33568357
- POU5F1 (POU class 5 homeobox 1): ExTRI2 (0 up, 2 down); PMID 32265227
- PTN (pleiotrophin): ExTRI2 (1 up, 1 down); PMID 21677838
- SERPINC1 (serpin family C member 1): ExTRI2 (0 up, 2 down); PMID 15561738
- TAS2R64P (taste 2 receptor member 64, pseudogene): ExTRI2 (0 up, 3 down); PMID 19581286, 15339660
- TGFB1 (transforming growth factor beta 1): ExTRI2; PMID 26923761
- TNFRSF9 (TNF receptor superfamily member 9): ExTRI2; PMID 26563365
- VCAM1 (vascular cell adhesion molecule 1): ExTRI2 (1 up, 1 down); PMID 25494680

Targets with no sign in the literature, given a positive sign by the database's default rules (21):
- SPI1 (Spi-1 proto-oncogene): ExTRI2; PMID 26673819
- NPM1 (nucleophosmin 1): ExTRI2; PMID 35140112, 19843866, 19200748
- CCL26 (C-C motif chemokine ligand 26): ExTRI2; PMID 18710930
- TRIM28 (tripartite motif containing 28): ExTRI2; PMID 36100837
- MSN (moesin): ExTRI2; PMID 32098295
- SESN2 (sestrin 2): ExTRI2; PMID 22605338
- ENO1 (enolase 1): ExTRI2; PMID 30161253
- STIM1 (stromal interaction molecule 1): ExTRI2; PMID 32098295
- PRTN3 (proteinase 3): ExTRI2; PMID 15760928
- CXCL5 (C-X-C motif chemokine ligand 5): ExTRI2; PMID 18710930, 20630876
- MBP (myelin basic protein): ExTRI2; PMID 7689646
- PHB1 (prohibitin 1): ExTRI2; PMID 32098295
- HDAC2 (histone deacetylase 2): ExTRI2; PMID 20190809
- CCL17 (C-C motif chemokine ligand 17): ExTRI2; PMID 18710930
- SOX4 (SRY-box transcription factor 4): ExTRI2; PMID 26673819
- CAMP (cathelicidin antimicrobial peptide): ExTRI2; PMID 32117246, 24771854
- IGF1 (insulin like growth factor 1): ExTRI2; PMID 26563365
- RPS2 (ribosomal protein S2): ExTRI2; PMID 21584310
- ING4 (inhibitor of growth family member 4): ExTRI2; PMID 21454715
- FGB (fibrinogen beta chain): ExTRI2; PMID 30161253, 21182780, 35432329, 26684871, 27708970, 31730822, 20450789
- VIM (vimentin): ExTRI2; PMID 35432329, 22765310

Regulator: PADI4 (peptidyl arginine deiminase 4)
